DTX2: innate immunity interactions
Curated in InnateDB. Organism: Homo sapiens.

ELANE interacts with DTX2 (physical association). two hybrid, PMID 19506020
UBE2D4 interacts with DTX2 (physical association). pull down, T cell, embryonic kidney cell line, PMID 16189514; affinity chromatography technology, PMID 16189514